3 reactions in ModelSEED biochemistry, ordered through shared intermediates.

1. rxn17206 | 2-keto-isovalerate dehydrogenase (lipoamide) | H+ + 3-Methyl-2-oxobutanoate + BCAA-dehydrogenase-lipoyl <=> CO2 + BCAA-dehydrogenase-2MP-DH-lipoyl | EC 1.2.4.4
2. rxn17464 | dihydrolipoyl transacylase | CoA + BCAA-dehydrogenase-2MP-DH-lipoyl <=> Isobutyryl-CoA + BCAA-dehydrogenase-DH-lipoyl | EC 2.3.1.168
3. rxn24412 | RXN-7719.c | NAD + BCAA-dehydrogenase-DH-lipoyl <=> NADH + H+ + BCAA-dehydrogenase-lipoyl | EC 1.8.1.4

These steps belong to the MetaCyc pathway 2-oxoisovalerate decarboxylation to isobutanoyl-CoA.
Classes: ; Generation of Precursor Metabolite and Energy